Type: protein
Organism: Homo sapiens

Curated causal relations that act on it:
calcium(2+) (small molecule) up-regulates the activity of [this protein] by chemical activation.
  Evidence (PMID 22535893; Homo sapiens): Cadherins are Ca(2+)-dependent cell-cell adhesion molecules that play critical roles in animal morphogenesis.

Regulated entity: CDH7
Identifier: Q9ULB5
Protein name: Cadherin-7